A lipid-related gene of Macaca mulatta (LIPID MAPS Proteome Database).

Similarity: Belongs to the short-chain dehydrogenases/reductases (SDR) family.
KEGG pathways: Ceramide biosynthesis; Metabolic pathways; Sphingolipid metabolism; Sphingosine biosynthesis
GO function: 3-dehydrosphinganine reductase activity (IEA)
GO process: 3-keto-sphinganine metabolic process (IEA); sphingolipid biosynthetic process (IEA)
GO component: endoplasmic reticulum (IEA); membrane (IEA)
Domains: Glucose/ribitol dehydrogenase; NAD(P)-binding domain; Short-chain dehydrogenase/reductase SDR; Short-chain dehydrogenase/reductase, conserved site

This is KDSR, 3-ketodihydrosphingosine reductase (Macaca mulatta).